Glycerol degradation via glycerol kinase pathway in Actinobacillus succinogenes (strain ATCC 55618 / DSM 22257 / CCUG 43843 / 130Z)

Class: Polyol metabolism

Sub-pathway: glycerone phosphate from sn-glycerol 3-phosphate (anaerobic route)
Step 1 of 1: Anaerobic glycerol-3-phosphate dehydrogenase subunit B, gene glpB (Asuc_0204), UniProt A6VKT7, EC 1.1.5.3
  a quinone + sn-glycerol 3-phosphate = dihydroxyacetone phosphate + a quinol [RHEA:18977]
  Cofactors: FMN
  Function: Conversion of glycerol 3-phosphate to dihydroxyacetone. Uses fumarate or nitrate as electron acceptor.
  Evidence for the pathway: by sequence model
